Candidate Homo sapiens genes, from OCR of the figure and alias matching: EGF, PTEN, JAK2, GRB2, STAT3, PDK1, MTOR, MYC, JUN, ERBB2, ERBB3, ERBB4

Caption: A. Schema representing the migration of circulating tumor cells into the bloodstream. B. An illustration showing ERBB signaling pathway in circulating tumor cells. ERBB receptors undergo homo or hetero dimerization, then subsequent trans or auto phosphorylation after binding to the respective ligands like epidermal growth factor (EGF), transforming growth factor - alpha (TGF-α) or neuregulin (NRG1) as indicated. ERBB2 binds no ligand with high affinity, and ERBB3 homodimers are catalytically inactive due to the lack of kinase domains. Once phosphorylated and activated, receptors initiate recruitment and binding of adaptor proteins via SH2 domains, thereby activating downstream-signaling pathways that lead to the activation of various transcription factors required for survival and resistance to apoptosis.
Paper: ERBB signaling in CTCs of ovarian cancer and glioblastoma. Anjali Geethadevi, et al. Genes Cancer. 2017 Nov;8(11-12):746-751. PMC5755720, F1
Pathway figure: ERBB signaling in CTCs of ovarian cancer and glioblastoma
